# PdxW regulon

Organism: Phenylobacterium zucineum HLK1
Source: RegPrecise 3
Regulator type: Transcription factor
Size: 2 genes in 2 operons
Method: comparative genomics reconstruction; positions are relative to the first gene's start codon

Regulated operons:
- pdxO. Site: AAGTGGTC-(15)-GATTGGAC-(10)-GACCACAT at -88 (score 12.1). Genes: pdxO (PHZ_c0122): Pyridoxamine 5'-phosphate oxidase-related, FMN-binding protein.
- SSF55729. Site: AAGTGGTC-(15)-AACTGGAC-(10)-GTCCACTT at -82 (score 10.9). Genes: SSF55729 (PHZ_c3169): GCN5-related N-acetyltransferase.

Biological process: Pyridoxine/pyridoxal homeostasis
Effector: Pyridoxal-5-phosphate
Regulator family: GntR/MocR
Regulator locus tag: PHZ_c0123
Regulog: PdxW - Caulobacterales
